LncRNA DANCR upregulates PI3K/AKT signaling through activating serine phosphorylation of RXRA
LncRNA DANCR upregulates PI3K/AKT signaling through activating serine phosphorylation of RXRA. Jianming Tang, et al. Cell Death Dis. 2018 Dec;9(12):1167. PMC6281578, F8

DANCR interacts with RXRA, and highly promotes GSK3β phosphorylating RXRA, and inhibits RXRA binding with PIK3CA promoter to upregulate its transcription, resulting in activating PI3K/AKT signaling pathway and TNBC tumorigenesis

Automatic matches of the figure's words to Homo sapiens gene names (unchecked): DANCR, RXRA, GSK3B, PIK3CA
